Effects of Two Nrf2 Activators, Bardoxolone Methyl and Omaveloxolone, on Retinal Ganglion Cell Survival during Ischemic Optic Neuropathy
The Effects of Two Nrf2 Activators, Bardoxolone Methyl and Omaveloxolone, on Retinal Ganglion Cell Survival during Ischemic Optic Neuropathy. Jia-Ying Chien, et al. Antioxidants (Basel). 2021 Sep;10(9):1466. PMC8470542, F10

Schematic diagram of neuroprotection effect of RTA 402 in rAION model. After AION induction, RTA 402 treatment indicates the antiapoptotic and antioxidative stress. RTA 402 rescues the RGCs and visual function by modulating the Nrf2 signaling pathway and promoting M2 microglia polarization by decreasing IL-6 and Iba1 and increasing Ym1 + 2 expression in ischemic optic neuropathy. RTA 402 prevents optic nerve edema and maintains axonal myelination as well as RLFL thickness.

Text mining of the figure suggests these Homo sapiens genes: ARG1, HLA-DRB1, NQO1
